Metabolic cross-talk in the tumor microenvironment
Mechanisms and implications of metabolic heterogeneity in cancer. Jiyeon Kim, et al. Cell Metab. ;30(3):434-446. PMC6730674, F4

Interactions among cancer cells and other components of the TME contribute to metabolic heterogeneity. Cancer cells and T cells compete for nutrients (e.g., glucose and glutamine), and excessive consumption of these nutrients by cancer cells suppresses T cell activation. Other cells in the TME also engage in metabolic cross-talk with cancer cells. Stromal cells provide nutrients that support cancer cell proliferation. CAFs respond to oxidative stress imposed by cancer cells by activating HIF1α and NFκB, thereby stimulating glycolysis and secreting lactate, which may be taken up by cancer cells. Degradative processes like mitophagy and autophagy in CAFs also provide nutrients to cancer cells. Loss of ECM attachment suppresses NADPH production, resulting in ROS-mediated anoikis; this form of cell death can be overcome through oncogene-stimulated NADPH production by the pentose phosphate pathway. Reducing oxidative stress allows cells to survive in the detached state and promotes formation of distant metastases. Abbreviations, TME, tumor microenvironment; ECM, extracellular matrix; FA, fatty acid; FAO, fatty acid oxidation; CAF, cancer-associated fibroblast; ROS, reactive oxygen species; PEP, phosphoenolpyruvate; GSH, glutathione, reduced; GCLC, Glutamate-Cysteine Ligase.

Automatic matches of the figure's words to Mus musculus gene names (unchecked): Gclc, fa, Caf, Hif1a
